Kinetic measurements of one enzymatic reaction
Comamonas testosteroni: 3alpha-hydroxysteroid dehydrogenase (B-specific) (EC 1.1.1.50), hsdA (P80702). Source: 3Alpha-hydroxysteroid dehydrogenase from Pseudomonas testosteroni: kinetic properties with NAD and its thionicotinamide analogue (PMID 234846).
  forward direction; rate law Ordered Bi Bi; pH 9.5, 25 °C; concentration(thio-NAD+) 0 to 0.00017 M, Km(thio-NADH) 0.000267 M, concentration(5alpha-Androstane-3alpha-ol-17-one) 0 to 3.5e-05 M, Km(5alpha-Androstane-3alpha-ol-17-one) 1.29e-05 M

Reaction: 5alpha-Androstane-3alpha-ol-17-one + thio-NAD+ <-> H+ + 5alpha-Androstane-3,17-dione + thio-NADH (SABIO-RK)
MetaNetX Reaction: MNXR131580